ARHGAP20 (Rho GTPase activating protein 20)
Signalling relations curated in SPIKE. Organism: Homo sapiens.

Member of: RhoGAPs (family)